A drug

Properties
  Source: Juncus effusus
  Component: Flavonoid, Luteolin, Fatty acid, Polysaccharide, Protein

Name of this drug: Common rush (Non-JPS)
KEGG drug D10237
Also called: Junci herba

Classification
  Risk category of Japanese OTC drugs > Third-class OTC drugs > Crude drugs > Common rush
  Traditional Chinese Medicine in Japan > Crude drugs > Drugs for dampness > Diuretic drugs
  Crude drugs > Monocot plants > Juncaceae (rush family)
  Drugs listed in the Japanese Pharmacopoeia > Crude drugs (non-JPS)

Comment
  Juncaceae (rush family) Juncus effusus stem or above ground part; Standards for non-pharmacopoeial crude drugs

Cross-references
  PubChem: 163312268
